Regulator: HSF2 (heat shock transcription factor 2)
Species: Homo sapiens
Database: CollecTRI2
Regulator class: DNA-binding transcription factor
Content: signed links from curated resources and from text mining of abstracts (ExTRI2); counts in brackets are statements of an increase or a decrease

Activated targets (29):
- AGTR1 (angiotensin II receptor type 1): ExTRI2 (2 up, 0 down); PMID 28295305
- ALG3 (ALG3 alpha-1,3- mannosyltransferase): ExTRI2; PMID 29799832
- BTG2 (BTG anti-proliferation factor 2): ExTRI2; PMID 35182974
- CLDN5 (claudin 5): ExTRI2; PMID 26078353
- CLU (clusterin): ExTRI2, GEREDB, NTNU Curated (2 up, 0 down); PMID 16541486, 16336210
- CRYAB (crystallin alpha B): ExTRI2, GEREDB (4 up, 0 down); PMID 11328606, 26478434, 15308659
- DNAJC24 (DnaJ heat shock protein family (Hsp40) member C24): ExTRI2; PMID 35606363
- FGF2 (fibroblast growth factor 2): ExTRI2; PMID 16365894
- GAL (galanin and GMAP prepropeptide): ExTRI2; PMID 9495283
- HSF1 (heat shock transcription factor 1): ExTRI2; PMID 19129477
- HSP90AA1 (heat shock protein 90 alpha family class A member 1): ExTRI2 (2 up, 0 down); PMID 17915561, 8035809, 28101237
- HSPA1A (heat shock protein family A (Hsp70) member 1A): ExTRI2; PMID 15662014, 35860016
- HSPA1B (heat shock protein family A (Hsp70) member 1B): ExTRI2 (5 up, 0 down); PMID 18434628, 8035809, 19336471, 14754511, 8080921, 12843283
- HSPA4 (heat shock protein family A (Hsp70) member 4): ExTRI2, HTRI, TRRUST, DoRothEA_A (14 up, 0 down); PMID 1508207, 12813038, 8114740, 28277193, 17915561, 9738016, 17213196, 20937767 and 4 more
- HSPA6 (heat shock protein family A (Hsp70) member 6): SIGNOR (2 up, 0 down); PMID 12813038
- HSPB1 (heat shock protein family B (small) member 1): ExTRI2 (2 up, 0 down); PMID 25736854
- HSPB2 (heat shock protein family B (small) member 2): ExTRI2; PMID 17915561, 28101237
- OCLN (occludin): ExTRI2; PMID 26078353
- PSMB5 (proteasome 20S subunit beta 5): ExTRI2; PMID 20498630
- PSMD10 (proteasome 26S subunit, non-ATPase 10): ExTRI2; PMID 20498630
- PTPA (protein phosphatase 2 phosphatase activator): ExTRI2; PMID 10224043, 10872807
- SYCP3 (synaptonemal complex protein 3): ExTRI2; PMID 27441988
- TCP1 (t-complex 1): ExTRI2; PMID 10561509
- TGFB1 (transforming growth factor beta 1): ExTRI2; PMID 32538201
- TJP1 (tight junction protein 1): ExTRI2; PMID 26078353
- TNFSF11 (TNF superfamily member 11): ExTRI2, TRRUST, CytReg, GEREDB (13 up, 2 down); PMID 15731115, 17891780, 19556344, 16365894, 14699143
- TXN (thioredoxin): ExTRI2, TRRUST, NTNU Curated (3 up, 0 down); PMID 9374530
- UBC (ubiquitin C): ExTRI2; PMID 30186748
- USP30 (ubiquitin specific peptidase 30): ExTRI2; PMID 34883112

Repressed targets (13):
- AKT1 (AKT serine/threonine kinase 1): ExTRI2; PMID 31923427
- CASP3 (caspase 3): ExTRI2; PMID 28277193
- FBP1 (fructose-bisphosphatase 1): ExTRI2 (0 up, 3 down); PMID 31497345
- HIF1A (hypoxia inducible factor 1 subunit alpha): ExTRI2, TRRUST, NTNU Curated (2 up, 1 down); PMID 21258402
- HSP90B2P (heat shock protein 90 beta family member 2, pseudogene): ExTRI2; PMID 10224043, 31923427, 25202032
- IGF2R (insulin like growth factor 2 receptor): ExTRI2; PMID 29180262
- IL1B (interleukin 1 beta): ExTRI2 (0 up, 6 down); PMID 32538201, 33181254, 35860016, 24533153
- MAP2K4 (mitogen-activated protein kinase kinase 4): TRRUST, DoRothEA_A (0 up, 2 down); PMID 11557063
- MAPK8 (mitogen-activated protein kinase 8): ExTRI2, TRRUST, DoRothEA_A (1 up, 2 down); PMID 11557063
- MTOR (mechanistic target of rapamycin kinase): ExTRI2 (0 up, 2 down); PMID 31923427
- TNF (tumor necrosis factor): ExTRI2 (0 up, 2 down); PMID 32538201, 24533153
- ZFAND2A (zinc finger AN1-type containing 2A): ExTRI2, NTNU Curated (0 up, 2 down); PMID 24619424
- ZNF804A (zinc finger protein 804A): ExTRI2, Pavlidis2021 (0 up, 2 down); PMID 30670685

Targets with no sign in the literature, given a positive sign by the database's default rules (9):
- ALB (albumin): ExTRI2; PMID 8892761
- CDK5R1 (cyclin dependent kinase 5 regulatory subunit 1): ExTRI2, NTNU Curated; PMID 16600913
- DCLK1 (doublecortin like kinase 1): ExTRI2; PMID 25027850
- DCX (doublecortin): ExTRI2; PMID 25027850
- FOS (Fos proto-oncogene, AP-1 transcription factor subunit): ExTRI2, TRRUST, NTNU Curated; PMID 17915561
- FOSB (FosB proto-oncogene, AP-1 transcription factor subunit): ExTRI2; PMID 26985959
- HSPA2 (heat shock protein family A (Hsp70) member 2): ExTRI2; PMID 8080921
- IL12A (interleukin 12A): ExTRI2, NTNU Curated; PMID 16600913, 25027850
- SERPINA1 (serpin family A member 1): ExTRI2; PMID 26985959
